Phosphorylase (UniProt Q8TDG6, HMDBP09003)

Organism: Homo sapiens
Type: enzyme
General function: Involved in phosphorylase activity
Specific function: Phosphorylase is an important allosteric enzyme in carbohydrate metabolism. Enzymes from different sources differ in their regulatory mechanisms and in their natural substrates. However, all known phosphorylases share catalytic and structural properties
Domains: Phosphorylase (PF00343)

Associated metabolites
Pyridoxal 5'-phosphate

Gene Ontology
Function: catalytic activity; phosphorylase activity; transferase activity, transferring hexosyl groups; transferase activity, transferring glycosyl groups; transferase activity
Process: metabolic process; primary metabolic process; carbohydrate metabolic process